Ligand: PCDHA13
Organism: Homo sapiens
Protein name: Protocadherin alpha-13

Receptors in cell-cell communication lists:
- DLG4 (MAGUK scaffold protein DLG4): listed by NicheNet v1; predicted
- ITGB1 (Integrin beta-1): listed by NicheNet v2
- PCDHA13 (Protocadherin alpha-13): listed by CellChatDB v2; PCDH signalling; cell-cell contact; PMID 35253643, 32694982